Candidate Homo sapiens genes, from OCR of the figure and alias matching: MMP1, VWF, APC, TF

Caption: PAR1 functions in thrombotic and inflammatory processes in the vascular endothelium. (a) PAR1 activation by thrombin and factors VIIa and Xa induces an intracellular response in endothelial cells and platelets through the ERK1/2 on the canonical pathway, producing a series of proinflammatory and prothrombotic mediators such as P-selectin and vWF that lead simultaneously to thrombosis and tissue inflammation in a crosslink process. (b) PAR1 therapeutic blockage through Vorapaxar® and/or modulation via APC-induced activation produces a non-canonical pathway signaling which impairs inflammatory and prothrombotic endothelial outcomes. Moreover, APC directly participates in the anticoagulatory processes by binding to protein S, further inactivating TF, Va, and VIIIa. (A color version of this figure is available in the online journal.)
Paper: Protease-activated receptor 1 as a potential therapeutic target for COVID-19. Emanuel S. Rovai, et al. Exp Biol Med (Maywood). 2020 Dec 10 ;246(6):688-694. PMC7746952, Figure 1
Pathway figure: PAR1 functions in thrombotic and inflammatory processes in the vascular endothelium
